Transcription factor: NR2E3 (nuclear receptor subfamily 2 group E member 3)
Species: Homo sapiens
Database: TRRUST v2
Content: regulatory links found by sentence-based text mining and checked by hand

Activated targets (1):
- RHO (rhodopsin): PMID 19898638

Targets, direction not stated (1):
- ESR1 (estrogen receptor 1): PMID 22174013
